Salb-GEM: Cyanoamino acid metabolism
Organism: Streptomyces albus J1074
3 reactions and 2 genes.
The model file names no subsystems; reactions are grouped by the subsystem or pathway that their identifiers have in BiGG, VMH, KEGG or MetaCyc, so a group may be only a fragment of its pathway.

reaction | equation | compartment | EC | gene rule | PMID
L-asparagine amidohydrolase | L-Asparagine + H2O <=> L-Aspartate + Ammonium | cytoplasm | 3.5.1.1, 3.5.1.38, 3.5.5.4 | XNR_0904 | -
gamma-Amino-gamma-cyanobutanoate aminohydrolase | 2 H2O + gamma-Amino-gamma-cyanobutanoate <=> L-Glutamate + Ammonium | cytoplasm | 3.5.5.1 | XNR_1372 | -
alpha-Aminopropiononitrile aminohydrolase | 2 H2O + alpha-Aminopropiononitrile <=> L-Alanine + Ammonium | cytoplasm | 3.5.5.1 | XNR_1372 | -

Genes: XNR_0904, XNR_1372